Candidate Homo sapiens genes, from OCR of the figure and alias matching: CYP2E1, AR, CD36

Caption: Proposed mechanism whereby isoflavones protect against fatty liver disease. Isoflavones inhibit the AR/polyol pathway to suppress fructose production in the liver, improve phosphorylated PPAR-α-mediated fatty acid oxidation, ameliorate CYP2E1-mediated oxidative stress, and attenuate AR/gut bacterial endotoxin-mediated cytokine overproduction, which in turn alleviates the progression of FLD. FLD: Fatty liver disease; AR: Aldose reductase; PPAR: Peroxisome proliferator-activated receptor; ROS: Reactive oxygen species.
Paper: Novel insights into the mechanisms whereby isoflavones protect against fatty liver disease. Long-Xin Qiu, et al. World J Gastroenterol. 2015 Jan 28;21(4):1099-1107. PMC4306153, F1
Pathway figure: Proposed mechanism whereby isoflavones protect against fatty liver disease
